A KEGG ortholog group

Pathways:
  Two-component system (map02020)

Functional classification:
  KEGG Orthology (KO) > Brite Hierarchies > Protein families: signaling and cellular processes > Two-component system
  Two-component system > CitB family > DcuS-DcuR (C4-dicarboxylate metabolism)

The ortholog described above: two-component system, CitB family, response regulator DcuR
KEGG ortholog K07703
Symbol: dcuR

Genes in model organisms:
  Escherichia coli K-12 MG1655: dcuR

Cross-references:
  COG: COG4565
  GO: 0000156

References:
  Zientz E et al. Fumarate regulation of gene expression in Escherichia coli by the DcuSR (dcuSR genes) two-component regulatory system. J Bacteriol 180:5421-5 (1998) PMID:9765574 [E.coli]
